patchoulol biosynthesis

Organisms with evidence: Pogostemon cablin
Source: MetaCyc

Identifier: PWY-6258
Pathway class: Sesquiterpenoid Biosynthesis
Linked pathways: (2E,6E)-farnesyl diphosphate -> trans, trans-farnesyl diphosphate biosynthesis
Expected taxonomic range: Viridiplantae
Expected taxonomic range: Viridiplantae
References: PMID 16970904, 2171435

Summary:
The essential oil occurring in the patchouli (Pogostemon cablin) plant is stored in special glands of the leaves. There it accumulates large amounts of its main component (-)-patchoulol that can be extracted by steam distillation [PMID 16970904]. The pleasant fragrances in this oil make it an important ingredient in commercial production of cosmetic products [Weyerstahl89] [Frater98]. The oil composition is complex and the main constituents are sesquiterpenoids. The biosynthesis of (-)-patchoulol and derivatives thereof, i.e. α-patchoulene β-patchoulene, γ-patchoulene and seychellene is depicted in the above pathway [PMID 16970904] [PMID 2171435].

The multifunctional enzyme patchoulol synthase catalyzing the convertion of (2E,6E)-farnesyl diphosphate into the various, structural very similar sesquiterpenoids is known to produce almost the whole fragrance cocktail of about 13 different sesquiterpenoid compounds reported in Pogostemon cablin [PMID 16970904].

Reaction steps:
1. (2E,6E)-farnesyl diphosphate + H2O => diphosphate + (-)-patchoulol (EC 4.2.3.70; RXN-10600)
   enzyme: patchoulol synthase [Pogostemon cablin], encoded by PatTps177 (Q49SP3); cofactors: Mg2+, Mn2+
   enzyme: potchoulol synthase, gene not recorded (protein patchoulol synthase subunit); cofactors: Mg2+; activated by L-dithiothreitol; inhibited by N-ethylmaleimide, methylmethanethiosulfonate
2. (2E,6E)-farnesyl diphosphate => diphosphate + β-patchoulene (EC 4.2.3.-; RXN-10601)
   enzyme: patchoulol synthase, gene not recorded (protein patchoulol synthase subunit)
   enzyme: patchoulene synthase [Pogostemon cablin], encoded by PatTps177 (Q49SP3)
3. (2E,6E)-farnesyl diphosphate => diphosphate + γ-patchoulene (EC 4.2.3.-; RXN-10602)
   enzyme: patchoulene synthase [Pogostemon cablin], encoded by PatTps177 (Q49SP3)
4. (2E,6E)-farnesyl diphosphate => diphosphate + α-patchoulene (EC 4.2.3.-; RXN-10603)
   enzyme: patchoulol synthase, gene not recorded (protein patchoulol synthase subunit)
   enzyme: patchoulol synthase [Pogostemon cablin], encoded by PatTps177 (Q49SP3)
5. (2E,6E)-farnesyl diphosphate => seychellene + diphosphate (EC 4.2.3.-; RXN-13522)
   enzyme: patchoulol synthase [Pogostemon cablin], encoded by PatTps177 (Q49SP3)

Genes (1): PatTps177
